Glycolysis in Lactobacillus delbrueckii subsp. bulgaricus

Class: Carbohydrate degradation

Sub-pathway: D-glyceraldehyde 3-phosphate and glycerone phosphate from D-glucose
Step 3 of 4: ATP-dependent 6-phosphofructokinase, gene pfkA, UniProt P80019, EC 2.7.1.11
  beta-D-fructose 6-phosphate + ATP = beta-D-fructose 1,6-bisphosphate + ADP + H(+) [RHEA:16109]
  Cofactors: Mg(2+)
  Regulation: Allosterically activated by ADP and other diphosphonucleosides, and allosterically inhibited by phosphoenolpyruvate. The binding affinities for these effectors are decreased however, and therefore the allosteric effect becomes apparent only at high effector concentrations.
  Location: Cytoplasm
  Function: Catalyzes the phosphorylation of D-fructose 6-phosphate to fructose 1,6-bisphosphate by ATP, the first committing step of glycolysis.
  Evidence for the pathway: by sequence model

Sub-pathway: D-glyceraldehyde 3-phosphate from glycerone phosphate
Step 1 of 1: Triosephosphate isomerase, gene tpiA, UniProt O32757, EC 5.3.1.1
  D-glyceraldehyde 3-phosphate = dihydroxyacetone phosphate [RHEA:18585]
  Location: Cytoplasm
  Evidence for the pathway: by sequence model

Sub-pathway: pyruvate from D-glyceraldehyde 3-phosphate
Step 1 of 5: Glyceraldehyde-3-phosphate dehydrogenase, gene gap, UniProt O32755, EC 1.2.1.12
  D-glyceraldehyde 3-phosphate + phosphate + NAD(+) = (2R)-3-phospho-glyceroyl phosphate + NADH + H(+) [RHEA:10300]
  Location: Cytoplasm
  Evidence for the pathway: curator inference
Step 2 of 5: Phosphoglycerate kinase, gene pgk, UniProt O32756, EC 2.7.2.3
  (2R)-3-phosphoglycerate + ATP = (2R)-3-phospho-glyceroyl phosphate + ADP [RHEA:14801]
  Location: Cytoplasm
Step 5 of 5: Pyruvate kinase, gene pyk, UniProt P34038, EC 2.7.1.40
  pyruvate + ATP = phosphoenolpyruvate + ADP + H(+) [RHEA:18157]
  Cofactors: Mg(2+), K(+)
  Regulation: Strongly activated by glucose-6-phosphate, ribose-5-phosphate and fructose-6-phosphate. Weak activator AMP and weak inhibitor fructose-1,6-bisphosphate can act as strong inhibitors in the presence of strong activators.
